A biochemical reaction

## Equation
ATP + [3-Methyl-2-oxobutanoate dehydrogenase (2-methylpropanoyl-transferring)] <=> ADP + [3-Methyl-2-oxobutanoate dehydrogenase (2-methylpropanoyl-transferring)] phosphate

## Compounds
ATP (C00002, C10H16N5O13P3)
ADP (C00008, C10H15N5O10P2)
[3-Methyl-2-oxobutanoate dehydrogenase (2-methylpropanoyl-transferring)] phosphate (C01308, C4H7N2O6PR2)
[3-Methyl-2-oxobutanoate dehydrogenase (2-methylpropanoyl-transferring)] (C04726, C4H6N2O3R2)

## Substrate-product pairs
ATP / ADP (RC00002)
[3-Methyl-2-oxobutanoate dehydrogenase (2-methylpropanoyl-transferring)] phosphate / [3-Methyl-2-oxobutanoate dehydrogenase (2-methylpropanoyl-transferring)] (RC00017)

This reaction is ATP:[3-methyl-2-oxobutanoate dehydrogenase (lipoamide)] phosphotransferase.
KEGG reaction R03516

## Enzymes
[3-methyl-2-oxobutanoate dehydrogenase (acetyl-transferring)] kinase (EC 2.7.11.4)

## Cross-references
RHEA: 17304
